Left side:
- a 2,3-saturated acyl-CoA [3-substituted propionyl-CoA(4−)]: CHEBI:65111; formula C24H35N7O17P3SR, charge -4; SMILES [1*]CCC(=O)SCCNC(=O)CCNC(=O)[C@H](O)C(C)(C)COP(=O)([O-])OP(=O)([O-])OC[C@H]1O[C@@H](n2cnc3c(N)ncnc32)[C@H](O)[C@@H]1OP(=O)([O-])[O-]
- FAD [FAD(3−)]: CHEBI:57692; formula C27H30N9O15P2, charge -3; SMILES Cc1cc2nc3c(=O)[n-]c(=O)nc-3n(C[C@H](O)[C@H](O)[C@H](O)COP(=O)([O-])OP(=O)([O-])OC[C@H]3O[C@@H](n4cnc5c(N)ncnc54)[C@H](O)[C@@H]3O)c2cc1C
- H(+) [hydron]: CHEBI:15378; formula H, charge 1; SMILES [H+]
Right side:
- a (2E)-enoyl-CoA [2,3-trans-enoyl CoA(4−)]: CHEBI:58856; formula C24H33N7O17P3SR, charge -4; SMILES [1*]/C=C/C(=O)SCCNC(=O)CCNC(=O)[C@H](O)C(C)(C)COP(=O)([O-])OP(=O)([O-])OC[C@H]1O[C@@H](n2cnc3c(N)ncnc32)[C@H](O)[C@@H]1OP(=O)([O-])[O-]
- FADH2 [FADH2(2−)]: CHEBI:58307; formula C27H33N9O15P2, charge -2; SMILES Cc1cc2c(cc1C)N(C[C@H](O)[C@H](O)[C@H](O)COP(=O)([O-])OP(=O)([O-])OC[C@H]1O[C@@H](n3cnc4c(N)ncnc43)[C@H](O)[C@@H]1O)c1[nH]c(=O)[nH]c(=O)c1N2
Reaction SMILES (left to right): [1*]CCC(=O)SCCNC(=O)CCNC(=O)[C@H](O)C(C)(C)COP(=O)([O-])OP(=O)([O-])OC[C@H]1O[C@@H](N2C=NC3=C2N=CN=C3N)[C@H](O)[C@@H]1OP(=O)([O-])[O-].CC1=CC2=C(C=C1C)N(C[C@H](O)[C@H](O)[C@H](O)COP(=O)([O-])OP(=O)([O-])OC[C@H]1O[C@@H](N3C=NC4=C3N=CN=C4N)[C@H](O)[C@@H]1O)C1=NC(=O)[N-]C(=O)C1=N2.[H+]>>[1*]/C=C/C(=O)SCCNC(=O)CCNC(=O)[C@H](O)C(C)(C)COP(=O)([O-])OP(=O)([O-])OC[C@H]1O[C@@H](N2C=NC3=C2N=CN=C3N)[C@H](O)[C@@H]1OP(=O)([O-])[O-].CC1=CC2=C(C=C1C)N(C[C@H](O)[C@H](O)[C@H](O)COP(=O)([O-])OP(=O)([O-])OC[C@H]1O[C@@H](N3C=NC4=C3N=CN=C4N)[C@H](O)[C@@H]1O)C1=C(N2)C(=O)NC(=O)N1
Status: approved, chemically balanced.

Literature: PMID:12057976

These participants make up RHEA:44700: a 2,3-saturated acyl-CoA + FAD + H(+) = a (2E)-enoyl-CoA + FADH2
General form of 5 reaction(s):
- decanoyl-CoA + FAD + H(+) = (2E)-decenoyl-CoA + FADH2 (RHEA:28354)
- tetradecanoyl-CoA + FAD + H(+) = (2E)-tetradecenoyl-CoA + FADH2 (RHEA:28358)
- hexadecanoyl-CoA + FAD + H(+) = (2E)-hexadecenoyl-CoA + FADH2 (RHEA:30747)
- octadecanoyl-CoA + FAD + H(+) = (2E)-octadecenoyl-CoA + FADH2 (RHEA:40843)
- eicosanoyl-CoA + FAD + H(+) = (2E)-eicosenoyl-CoA + FADH2 (RHEA:40847)
